Reaction class: N0-N2a:N2a-*:O3a-O3a
KEGG reaction class RC02794 (atom-type changes at the reaction centre, the different atoms and the matched atoms)

Substrate-product pairs:
Nitric oxide / Nitrous oxide

Reactions:
2 Nitric oxide + 2 Ferrocytochrome c + 2 H+ <=> Nitrous oxide + 2 Ferricytochrome c + H2O (R00294)
2 Nitric oxide + NADPH + H+ <=> Nitrous oxide + NADP+ + H2O (R09446)
2 Nitric oxide + Menaquinol <=> Nitrous oxide + Menaquinone + H2O (R09445)
Nitric oxide + Ammonia <=> Nitrous oxide + H2O (R09809)
2 Nitric oxide + NADH + H+ <=> Nitrous oxide + NAD+ + H2O (R02492)
Nitric oxide + Azide <=> Nitrous oxide + Nitrogen (R09808)

Pathways:
Nitrogen metabolism (rn00910)
Metabolic pathways (rn01100)
Microbial metabolism in diverse environments (rn01120)
Nitrogen cycle (rn01310)

Orthologs:
nitric oxide reductase NorE protein (K02164)
nitric oxide reductase subunit C (K02305)
nitric oxide reductase NorD protein (K02448)
nitric oxide reductase subunit B [EC:1.7.2.5] (K04561)
nitric oxide reductase NorF protein (K04747)
nitric oxide reductase NorQ protein (K04748)
fungal nitric oxide reductase [EC:1.7.1.14] (K15877)
